A biochemical reaction

Equation:
ADP + ATP <=> Orthophosphate + P1,P4-Bis(5'-adenosyl)tetraphosphate

Compounds:
* ATP (C00002, C10H16N5O13P3)
* ADP (C00008, C10H15N5O10P2)
* Orthophosphate (C00009, H3PO4)
* P1,P4-Bis(5'-adenosyl)tetraphosphate (C01260, C20H28N10O19P4)

Substrate-product pairs:
* ATP / P1,P4-Bis(5'-adenosyl)tetraphosphate (RC00002)
* ADP / P1,P4-Bis(5'-adenosyl)tetraphosphate (RC02753)

Pathways:
* Purine metabolism (map00230)
* Metabolic pathways (map01100)

This reaction is ADP:ATP adenylyltransferase.
KEGG reaction R00126

Enzymes:
* ATP adenylyltransferase (EC 2.7.7.53)

Orthologs:
* sulfate adenylyltransferase (ADP) / ATP adenylyltransferase (APA1_2, K00988): budding yeast APA1, APA2
* ATP adenylyltransferase (K19710)

Cross-references:
* RHEA: 16580
